Dopamine release in the brain, decreased leads to Sexual behavior, decreased
Key event relationship 1502, AOP-Wiki
Upstream event: Dopamine release in the brain, decreased
Downstream event: Sexual behavior, decreased

Part of:
- Inhibition of CYP7B activity leads to decreased reproductive success via decreased sexual behavior (AOP 219)